Caption: Bisphenol A stimulates EGFR phosphorylation and triggers EGFR/AR/ERβ complex assembly. BPA treatment induces ERK activity and the consequent phosphorylation of p53 on residue Ser15 and hence p53 stabilization. This results in increased p27 and p21 expression levels and cyclin D1 protein down regulation, which lead to cell cycle arrest.
Paper: Bisphenol A induces cell cycle arrest in primary and prostate cancer cells through EGFR/ERK/p53 signaling pathway activation. Antonio Bilancio, et al. Oncotarget. 2017 Dec 29;8(70):115620-115631. PMC5777798, F6
Pathway figure: Bisphenol A induces cell cycle arrest in primary and prostate cancer cells through EGFR/ERK/p53 signaling pathway activation
